Relations of Homo sapiens CHRM4 in Comparative Toxicogenomics Database, through Pathway Commons
Gene-to-gene relations here were derived automatically, often by joining two papers through a shared chemical. They need not mean that one gene acts on the other.

CHRM4 changes the state of GPT [PMID 32234387].
CHRM4 has its state changed by ACHE [PMID 9224827, 9495826, 10069518, 10101037, 16709648, 22240983 and 1 more]; ALB [PMID 9224827, 9495826, 10069518, 10101037, 16709648, 26902639 and 1 more]; BCHE [PMID 9224827, 9495826, 10069518, 10101037, 16709648, 23178380]; BDNF [PMID 9224827, 9495826, 10069518, 10101037, 16709648, 30200437]; CHD8 [PMID 9224827, 9495826, 10069518, 10101037, 16709648, 34259569]; MTHFR [PMID 9224827, 9495826, 10069518, 10101037, 16709648]; PON1 [PMID 9224827, 9495826, 10069518, 10101037, 16709648, 21329748 and 3 more]; SLC22A3 [PMID 16263091, 16709648]; SLURP1 [PMID 9224827, 9495826, 10069518, 10101037, 16709648, 24365495].
CHRM4 is affected by (+)-pilocarpine [PMID 32234387]; 2,3,7,8-tetrachlorodibenzodioxine [PMID 27913140]; 2-[2,3-bis[2-(triethylammonio)ethoxy]phenoxy]ethyl-triethylammonium [PMID 9846649]; Atropine; BKM120 [PMID 36139627]; CGP 52608 [PMID 28238834]; Eburnamonine [PMID 9224827]; Licochalcone B [PMID 33647349]; N(alpha)-methyl-L-tryptophan [PMID 31054353]; Pipecuronium [PMID 9846649]; Resveratrol [PMID 23557933]; S-(1,2-dichlorovinyl)-L-cysteine [PMID 35811015]; Tropicamide [PMID 9846649]; acetylcholine; aflatoxin B1 [PMID 28458013]; alcuronium; benzo[a]pyrene [PMID 27901495]; bethanechol; brucine [PMID 9224827, 10069518]; cadmium atom [PMID 35301059]; carbachol; carmustine [PMID 15980968]; cisplatin [PMID 27392435]; furtrethonium; methoctramine tetrahydrochloride [PMID 11306684].
CHRM4 is affected by methscopolamine; nickel atom [PMID 14575637]; oxotremorine M; pancuronium [PMID 9846649]; rocuronium [PMID 9846649]; sotorasib [PMID 36139627]; strychnine [PMID 9495826]; sunitinib [PMID 31533062]; tetrachloromethane [PMID 32234387]; tiotropium bromide; trametinib [PMID 36139627]; trichostatin A [PMID 14575637, 28542535]; valproic acid [PMID 29154799]; vecuronium bromide [PMID 9846649]; xanomeline.
CHRM4 is in a complex with RORA.